Text mining of the figure suggests these Homo sapiens genes: IGF1R, IGF1, CTNNB1, BMP2

Caption: TH-mediate regulation of osteoblast differentiation. THs promote the differentiation of osteoblasts by activating IGF-1 signaling pathway and BMP signaling pathway, while THs inhibit the differentiation of osteoblasts by inhibiting Wnt/β-catenin signaling pathway. Furthermore, BMP signaling pathway and Wnt signaling pathway interact with each other and promote differentiation of osteoblast by forming a transcriptional complex.
Paper: Endocrine Regulation on Bone by Thyroid. Siyuan Zhu, et al. Front Endocrinol (Lausanne). 2022;13:873820. PMC9020229, F3
Pathway figure: Endocrine Regulation on Bone by Thyroid
